Action of BRAF and MEK inhibitors in the MAP kinase signalling pathway
Medical management of malignant melanoma. Victoria Atkinson. Aust Prescr. 2015 Jun;38(3):74-78. PMC4653963, F1

Possible Homo sapiens genes, matched automatically to the figure's text: MAP2K1, NRAS, MAPK1, MAPK3, KRAS, MAP2K2, BRAF, HRAS
